Transcription factor: ZNF189 (zinc finger protein 189)
Species: Homo sapiens
Database: OmniPath curated transcription factor targets

Targets, with the resources that list them (1):
- CDKN2A (cyclin dependent kinase inhibitor 2A): CollecTRI, DoRothEA, HTRI, HTRIdb; PMID 19340300
